Regulator: SCN2A
Type: protein
Organism: Homo sapiens
Identifier: Q99250
Protein name: Sodium channel protein type 2 subunit alpha

Targets:
1. SCN2A up-regulates Action_potential (phenotype) (indirect). PMID 26043074
2. SCN2A up-regulates the quantity of sodium(1+) (chemical) by relocalization. PMID 27262167